Transport (part 5 of 10)

ModelSEED model template for human. Each reaction is followed by the functional roles that bring it into a model.

H2O [inside] + ATP [inside] + 3-Amino-2,3,6-trideoxy-L-lyxo-hexose [outside] => ADP [inside] + Phosphate [inside] + H+ [inside] + 3-Amino-2,3,6-trideoxy-L-lyxo-hexose [inside] (rxn18416; gapfilling)
H2O [inside] + ATP [inside] + alpha-D-fucopyranose [outside] => ADP [inside] + Phosphate [inside] + H+ [inside] + alpha-D-fucopyranose [inside] (rxn18417; gapfilling)
H2O [inside] + ATP [inside] + alpha-D-Lyxose [outside] => ADP [inside] + Phosphate [inside] + H+ [inside] + alpha-D-Lyxose [inside] (rxn18418; gapfilling)
H2O [inside] + ATP [inside] + N-Acetyl-D-chondrosamine [outside] => ADP [inside] + Phosphate [inside] + H+ [inside] + N-Acetyl-D-chondrosamine [inside] (rxn18419; gapfilling)
H2O [inside] + ATP [inside] + L-Glucose [outside] => ADP [inside] + Phosphate [inside] + H+ [inside] + L-Glucose [inside] (rxn18420; gapfilling)
H2O [inside] + ATP [inside] + 2-Deoxy-D-galactose [outside] => ADP [inside] + Phosphate [inside] + H+ [inside] + 2-Deoxy-D-galactose [inside] (rxn18421; gapfilling)
H2O [inside] + ATP [inside] + L-ribose [outside] => ADP [inside] + Phosphate [inside] + H+ [inside] + L-ribose [inside] (rxn18422; gapfilling)
H2O [inside] + ATP [inside] + N-Acetyl-D-galactosamine 1-phosphate [outside] => ADP [inside] + Phosphate [inside] + H+ [inside] + N-Acetyl-D-galactosamine 1-phosphate [inside] (rxn18423; gapfilling)
H2O [inside] + ATP [inside] + 3,6-anhydrogalactofuranose [outside] => ADP [inside] + Phosphate [inside] + H+ [inside] + 3,6-anhydrogalactofuranose [inside] (rxn18424; gapfilling)
H2O [inside] + ATP [inside] + Colitose [outside] => ADP [inside] + Phosphate [inside] + H+ [inside] + Colitose [inside] (rxn18425; gapfilling)
H2O [inside] + ATP [inside] + Abequose [outside] => ADP [inside] + Phosphate [inside] + H+ [inside] + Abequose [inside] (rxn18426; gapfilling)
H2O [inside] + ATP [inside] + tyvelose [outside] => ADP [inside] + Phosphate [inside] + H+ [inside] + tyvelose [inside] (rxn18427; gapfilling)
H2O [inside] + ATP [inside] + 3,6-dideoxy-L-arabino-hexose [outside] => ADP [inside] + Phosphate [inside] + H+ [inside] + 3,6-dideoxy-L-arabino-hexose [inside] (rxn18428; gapfilling)
H2O [inside] + ATP [inside] + (3,6-dideoxy-4-C-(1-hydroxyethyl)-D-xylo-hexose [outside] => ADP [inside] + Phosphate [inside] + H+ [inside] + (3,6-dideoxy-4-C-(1-hydroxyethyl)-D-xylo-hexose [inside] (rxn18429; gapfilling)
H2O [inside] + ATP [inside] + 3,6-dideoxy-D-ribo-hexose [outside] => ADP [inside] + Phosphate [inside] + H+ [inside] + 3,6-dideoxy-D-ribo-hexose [inside] (rxn18431; gapfilling)
H2O [inside] + ATP [inside] + L-Sorbose [outside] => ADP [inside] + Phosphate [inside] + H+ [inside] + L-Sorbose [inside] (rxn18432; gapfilling)
H2O [inside] + ATP [inside] + Sorbose [outside] => ADP [inside] + Phosphate [inside] + H+ [inside] + Sorbose [inside] (rxn18433; gapfilling)
H2O [inside] + ATP [inside] + beta-L-fucopyranose [outside] => ADP [inside] + Phosphate [inside] + H+ [inside] + beta-L-fucopyranose [inside] (rxn18434; gapfilling)
H2O [inside] + ATP [inside] + beta-D-Ribofuranose [outside] => ADP [inside] + Phosphate [inside] + H+ [inside] + beta-D-Ribofuranose [inside] (rxn18435; gapfilling)
H2O [inside] + ATP [inside] + Ribose [outside] => ADP [inside] + Phosphate [inside] + H+ [inside] + Ribose [inside] (rxn18436; gapfilling)
H2O [inside] + ATP [inside] + beta-L-Rhamnose [outside] => ADP [inside] + Phosphate [inside] + H+ [inside] + beta-L-Rhamnose [inside] (rxn18437; gapfilling)
H2O [inside] + ATP [inside] + N-Acetyl-alpha-neuraminate [outside] => ADP [inside] + Phosphate [inside] + H+ [inside] + N-Acetyl-alpha-neuraminate [inside] (rxn18438; gapfilling)
H2O [inside] + ATP [inside] + N-Acetyl-beta-neuraminate [outside] => ADP [inside] + Phosphate [inside] + H+ [inside] + N-Acetyl-beta-neuraminate [inside] (rxn18439; gapfilling)
H2O [inside] + ATP [inside] + beta-D-galactopyranoside, 1-methylethyl [outside] => ADP [inside] + Phosphate [inside] + H+ [inside] + beta-D-galactopyranoside, 1-methylethyl [inside] (rxn18440; gapfilling)
H2O [inside] + ATP [inside] + 2-deoxy-2-fluoro-beta-D-galactopyranosyl fluoride [outside] => ADP [inside] + Phosphate [inside] + H+ [inside] + 2-deoxy-2-fluoro-beta-D-galactopyranosyl fluoride [inside] (rxn18441; gapfilling)
H2O [inside] + ATP [inside] + 2-aminogalactopyranose [outside] => ADP [inside] + Phosphate [inside] + H+ [inside] + 2-aminogalactopyranose [inside] (rxn18442; gapfilling)
H2O [inside] + ATP [inside] + 1,5-anhydro-2-deoxy-D-lyxo-hex-1-enitol [outside] => ADP [inside] + Phosphate [inside] + H+ [inside] + 1,5-anhydro-2-deoxy-D-lyxo-hex-1-enitol [inside] (rxn18443; gapfilling)
H2O [inside] + ATP [inside] + 6-deoxy-D-sorbose [outside] => ADP [inside] + Phosphate [inside] + H+ [inside] + 6-deoxy-D-sorbose [inside] (rxn18444; gapfilling)
H2O [inside] + ATP [inside] + 5'-deoxyribose [outside] => ADP [inside] + Phosphate [inside] + H+ [inside] + 5'-deoxyribose [inside] (rxn18445; gapfilling)
H2O [inside] + ATP [inside] + beta-D-galactofuranose [outside] => ADP [inside] + Phosphate [inside] + H+ [inside] + beta-D-galactofuranose [inside] (rxn18446; gapfilling)
H2O [inside] + ATP [inside] + alpha-D-galactofuranose [outside] => ADP [inside] + Phosphate [inside] + H+ [inside] + alpha-D-galactofuranose [inside] (rxn18447; gapfilling)
H2O [inside] + ATP [inside] + L-Gulose [outside] => ADP [inside] + Phosphate [inside] + H+ [inside] + L-Gulose [inside] (rxn18448; gapfilling)
H2O [inside] + ATP [inside] + D-Erythrulose [outside] => ADP [inside] + Phosphate [inside] + H+ [inside] + D-Erythrulose [inside] (rxn18449; gapfilling)
H2O [inside] + ATP [inside] + D-Ribulose [outside] => ADP [inside] + Phosphate [inside] + H+ [inside] + D-Ribulose [inside] (rxn18450; gapfilling)
H2O [inside] + ATP [inside] + alpha-D-talose [outside] => ADP [inside] + Phosphate [inside] + H+ [inside] + alpha-D-talose [inside] (rxn18451; gapfilling)
H2O [inside] + ATP [inside] + D-Lyxulose [outside] => ADP [inside] + Phosphate [inside] + H+ [inside] + D-Lyxulose [inside] (rxn18452; gapfilling)
H2O [inside] + ATP [inside] + D-Erythrose [outside] => ADP [inside] + Phosphate [inside] + H+ [inside] + D-Erythrose [inside] (rxn18453; gapfilling)
H2O [inside] + ATP [inside] + L-Erythrulose [outside] => ADP [inside] + Phosphate [inside] + H+ [inside] + L-Erythrulose [inside] (rxn18454; gapfilling)
H2O [inside] + ATP [inside] + D-Chondrosamine [outside] => ADP [inside] + Phosphate [inside] + H+ [inside] + D-Chondrosamine [inside] (rxn18455; gapfilling)
H2O [inside] + ATP [inside] + beta D-Galactose [outside] => ADP [inside] + Phosphate [inside] + H+ [inside] + beta D-Galactose [inside] (rxn18456; gapfilling)
H2O [inside] + ATP [inside] + beta-D-Glucose [outside] => ADP [inside] + Phosphate [inside] + H+ [inside] + beta-D-Glucose [inside] (rxn18457; gapfilling)
H2O [inside] + ATP [inside] + D-Glyceraldehyde [outside] => ADP [inside] + Phosphate [inside] + H+ [inside] + D-Glyceraldehyde [inside] (rxn18458; gapfilling)
H2O [inside] + ATP [inside] + D-Gulose [outside] => ADP [inside] + Phosphate [inside] + H+ [inside] + D-Gulose [inside] (rxn18459; gapfilling)
H2O [inside] + ATP [inside] + D-Idose [outside] => ADP [inside] + Phosphate [inside] + H+ [inside] + D-Idose [inside] (rxn18460; gapfilling)
H2O [inside] + ATP [inside] + L-Fuculose [outside] => ADP [inside] + Phosphate [inside] + H+ [inside] + L-Fuculose [inside] (rxn18461; gapfilling)
H2O [inside] + ATP [inside] + beta-L-galactose [outside] => ADP [inside] + Phosphate [inside] + H+ [inside] + beta-L-galactose [inside] (rxn18462; gapfilling)
H2O [inside] + ATP [inside] + L-Glycerose [outside] => ADP [inside] + Phosphate [inside] + H+ [inside] + L-Glycerose [inside] (rxn18463; gapfilling)
H2O [inside] + ATP [inside] + beta-L-lyxopyranose [outside] => ADP [inside] + Phosphate [inside] + H+ [inside] + beta-L-lyxopyranose [inside] (rxn18464; gapfilling)
H2O [inside] + ATP [inside] + L-Ribulose [outside] => ADP [inside] + Phosphate [inside] + H+ [inside] + L-Ribulose [inside] (rxn18465; gapfilling)
H2O [inside] + ATP [inside] + C11476 [outside] => ADP [inside] + Phosphate [inside] + H+ [inside] + C11476 [inside] (rxn18466; gapfilling)
H2O [inside] + ATP [inside] + L-Lyxulose [outside] => ADP [inside] + Phosphate [inside] + H+ [inside] + L-Lyxulose [inside] (rxn18467; gapfilling)
H2O [inside] + ATP [inside] + D-Lyxose [outside] => ADP [inside] + Phosphate [inside] + H+ [inside] + D-Lyxose [inside] (rxn18468; gapfilling)
H2O [inside] + ATP [inside] + N-Acetyl-alpha-D-glucosamine 1-phosphate [outside] => ADP [inside] + Phosphate [inside] + H+ [inside] + N-Acetyl-alpha-D-glucosamine 1-phosphate [inside] (rxn18469; gapfilling)
H2O [inside] + ATP [inside] + N-Acetyl-beta-D-glucosamine [outside] => ADP [inside] + Phosphate [inside] + H+ [inside] + N-Acetyl-beta-D-glucosamine [inside] (rxn18470; gapfilling)
H2O [inside] + ATP [inside] + N-acetyl-beta-D-mannosamine [outside] => ADP [inside] + Phosphate [inside] + H+ [inside] + N-acetyl-beta-D-mannosamine [inside] (rxn18471; gapfilling)
H2O [inside] + ATP [inside] + N-Acetylmuramate [outside] => ADP [inside] + Phosphate [inside] + H+ [inside] + N-Acetylmuramate [inside] (rxn18472; gapfilling)
H2O [inside] + ATP [inside] + D-Psicose [outside] => ADP [inside] + Phosphate [inside] + H+ [inside] + D-Psicose [inside] (rxn18473; gapfilling)
H2O [inside] + ATP [inside] + alpha-L-Rhamnose [outside] => ADP [inside] + Phosphate [inside] + H+ [inside] + alpha-L-Rhamnose [inside] (rxn18474; gapfilling)
H2O [inside] + ATP [inside] + L-Rhamnulose [outside] => ADP [inside] + Phosphate [inside] + H+ [inside] + L-Rhamnulose [inside] (rxn18475; gapfilling)
H2O [inside] + ATP [inside] + Volemulose [outside] => ADP [inside] + Phosphate [inside] + H+ [inside] + Volemulose [inside] (rxn18476; gapfilling)
H2O [inside] + ATP [inside] + D-Tagatose [outside] => ADP [inside] + Phosphate [inside] + H+ [inside] + D-Tagatose [inside] (rxn18477; gapfilling)
H2O [inside] + ATP [inside] + butane, 2,3,4-trihydroxy-, (R*,S*)- [outside] => ADP [inside] + Phosphate [inside] + H+ [inside] + butane, 2,3,4-trihydroxy-, (R*,S*)- [inside] (rxn18478; gapfilling)
H2O [inside] + ATP [inside] + alpha-D-Xylose [outside] => ADP [inside] + Phosphate [inside] + H+ [inside] + alpha-D-Xylose [inside] (rxn18479; gapfilling)
H2O [inside] + ATP [inside] + Oligosaccharides [outside] <=> ADP [inside] + Phosphate [inside] + H+ [inside] + Oligosaccharides [inside] (rxn18480; gapfilling)
H2O [inside] + ATP [inside] + 4-Deoxy-beta-D-gluc-4-enuronosyl-(1,3)-N-acetyl-D-galactosamine 6-sulfate [outside] => ADP [inside] + Phosphate [inside] + H+ [inside] + 4-Deoxy-beta-D-gluc-4-enuronosyl-(1,3)-N-acetyl-D-galactosamine 6-sulfate [inside] (rxn18481; gapfilling)
H2O [inside] + ATP [inside] + allolactose [outside] => ADP [inside] + Phosphate [inside] + H+ [inside] + allolactose [inside] (rxn18482; gapfilling)
H2O [inside] + ATP [inside] + alpha-Maltose [outside] => ADP [inside] + Phosphate [inside] + H+ [inside] + alpha-Maltose [inside] (rxn18483; gapfilling)
H2O [inside] + ATP [inside] + beta-Cellobiose [outside] => ADP [inside] + Phosphate [inside] + H+ [inside] + beta-Cellobiose [inside] (rxn18484; gapfilling)
H2O [inside] + ATP [inside] + Chitobiose [outside] => ADP [inside] + Phosphate [inside] + H+ [inside] + Chitobiose [inside] (rxn18486; gapfilling)
H2O [inside] + ATP [inside] + (1,6)-beta-galactobiose [outside] => ADP [inside] + Phosphate [inside] + H+ [inside] + (1,6)-beta-galactobiose [inside] (rxn18487; gapfilling)
H2O [inside] + ATP [inside] + trigalacturonate [outside] => ADP [inside] + Phosphate [inside] + H+ [inside] + trigalacturonate [inside] (rxn18488; gapfilling)
H2O [inside] + ATP [inside] + UDP-2,3-diacetamido-2,3-dideoxy-alpha-D-glucuronate [outside] => ADP [inside] + Phosphate [inside] + H+ [inside] + UDP-2,3-diacetamido-2,3-dideoxy-alpha-D-glucuronate [inside] (rxn18489; gapfilling)
H2O [inside] + ATP [inside] + UDP-2,3-diacetamido-2,3-dideoxy-alpha-D-mannuronate [outside] => ADP [inside] + Phosphate [inside] + H+ [inside] + UDP-2,3-diacetamido-2,3-dideoxy-alpha-D-mannuronate [inside] (rxn18490; gapfilling)
H2O [inside] + ATP [inside] + alpha-D-Aldosyl beta-D-fructoside [outside] => ADP [inside] + Phosphate [inside] + H+ [inside] + alpha-D-Aldosyl beta-D-fructoside [inside] (rxn18491; gapfilling)
H2O [inside] + ATP [inside] + alpha-D-Gal-(1->3)-alpha-D-Gal-(1->2)-beta-D-Fru [outside] => ADP [inside] + Phosphate [inside] + H+ [inside] + alpha-D-Gal-(1->3)-alpha-D-Gal-(1->2)-beta-D-Fru [inside] (rxn18492; gapfilling)
H2O [inside] + ATP [inside] + Mannosylfructose 6-phosphate [outside] => ADP [inside] + Phosphate [inside] + H+ [inside] + Mannosylfructose 6-phosphate [inside] (rxn18493; gapfilling)
H2O [inside] + ATP [inside] + Mannosylfructose [outside] => ADP [inside] + Phosphate [inside] + H+ [inside] + Mannosylfructose [inside] (rxn18494; gapfilling)
H2O [inside] + ATP [inside] + Melitose [outside] => ADP [inside] + Phosphate [inside] + H+ [inside] + Melitose [inside] (rxn18495; gapfilling)
H2O [inside] + ATP [inside] + beta-D-Galactosyl-(1->4)-L-rhamnose [outside] => ADP [inside] + Phosphate [inside] + H+ [inside] + beta-D-Galactosyl-(1->4)-L-rhamnose [inside] (rxn18496; gapfilling)
H2O [inside] + ATP [inside] + 2-(acetylamino)-4-O-(2-amino-2-deoxy-beta-D-glucopyranosyl)-2-deoxy-beta-D-glucopyranose [outside] => ADP [inside] + Phosphate [inside] + H+ [inside] + 2-(acetylamino)-4-O-(2-amino-2-deoxy-beta-D-glucopyranosyl)-2-deoxy-beta-D-glucopyranose [inside] (rxn18497; gapfilling)
H2O [inside] + ATP [inside] + Brachiose [outside] => ADP [inside] + Phosphate [inside] + H+ [inside] + Brachiose [inside] (rxn18498; gapfilling)
H2O [inside] + ATP [inside] + mediose [outside] => ADP [inside] + Phosphate [inside] + H+ [inside] + mediose [inside] (rxn18501; gapfilling)
H2O [inside] + ATP [inside] + 3-O-alpha-D-Mannopyranosyl-alpha-D-mannopyranose [outside] => ADP [inside] + Phosphate [inside] + H+ [inside] + 3-O-alpha-D-Mannopyranosyl-alpha-D-mannopyranose [inside] (rxn18502; gapfilling)
H2O [inside] + ATP [inside] + 3-O-(6-O-alpha-D-Xylosylphospho-alpha-D-mannopyranosyl)-alpha-D-mannopyranose [outside] => ADP [inside] + Phosphate [inside] + H+ [inside] + 3-O-(6-O-alpha-D-Xylosylphospho-alpha-D-mannopyranosyl)-alpha-D-mannopyranose [inside] (rxn18503; gapfilling)
H2O [inside] + ATP [inside] + Xylobiose [outside] => ADP [inside] + Phosphate [inside] + H+ [inside] + Xylobiose [inside] (rxn18504; gapfilling)
H2O [inside] + ATP [inside] + 2-O-(4-deoxy-beta-L-threo-hex-4-enopyranuronosyl)-alpha-L-rhamnopyranose [outside] => ADP [inside] + Phosphate [inside] + H+ [inside] + 2-O-(4-deoxy-beta-L-threo-hex-4-enopyranuronosyl)-alpha-L-rhamnopyranose [inside] (rxn18505; gapfilling)
H2O [inside] + ATP [inside] + avilamycin A [outside] => ADP [inside] + Phosphate [inside] + H+ [inside] + avilamycin A [inside] (rxn18506; gapfilling)
H2O [inside] + ATP [inside] + beta-D-4-Deoxy-delta4-GlcA-(1->4)-beta-D-Glc-(1->4)-alpha-L-Rha-(1->3)-beta-D-Glc [outside] => ADP [inside] + Phosphate [inside] + H+ [inside] + beta-D-4-Deoxy-delta4-GlcA-(1->4)-beta-D-Glc-(1->4)-alpha-L-Rha-(1->3)-beta-D-Glc [inside] (rxn18507; gapfilling)
H2O [inside] + ATP [inside] + beta-D-Glc-(1->4)-alpha-L-Rha-(1->3)-beta-D-Glc [outside] => ADP [inside] + Phosphate [inside] + H+ [inside] + beta-D-Glc-(1->4)-alpha-L-Rha-(1->3)-beta-D-Glc [inside] (rxn18508; gapfilling)
H2O [inside] + ATP [inside] + Cellopentaose [outside] => ADP [inside] + Phosphate [inside] + H+ [inside] + Cellopentaose [inside] (rxn18512; gapfilling)
H2O [inside] + ATP [inside] + Cellohexaose [outside] => ADP [inside] + Phosphate [inside] + H+ [inside] + Cellohexaose [inside] (rxn18513; gapfilling)
H2O [inside] + ATP [inside] + (1,3)-beta-xylobiose [outside] => ADP [inside] + Phosphate [inside] + H+ [inside] + (1,3)-beta-xylobiose [inside] (rxn18514; gapfilling)
H2O [inside] + ATP [inside] + L-arabinobiose [outside] => ADP [inside] + Phosphate [inside] + H+ [inside] + L-arabinobiose [inside] (rxn18517; gapfilling)
H2O [inside] + ATP [inside] + L-arabinotriose [outside] => ADP [inside] + Phosphate [inside] + H+ [inside] + L-arabinotriose [inside] (rxn18518; gapfilling)
H2O [inside] + ATP [inside] + Turanose [outside] => ADP [inside] + Phosphate [inside] + H+ [inside] + Turanose [inside] (rxn18523; gapfilling)
H2O [inside] + ATP [inside] + Melezitose [outside] => ADP [inside] + Phosphate [inside] + H+ [inside] + Melezitose [inside] (rxn18524; gapfilling)
H2O [inside] + ATP [inside] + agarobiose [outside] => ADP [inside] + Phosphate [inside] + H+ [inside] + agarobiose [inside] (rxn18528; gapfilling)
H2O [inside] + ATP [inside] + agarotriose [outside] => ADP [inside] + Phosphate [inside] + H+ [inside] + agarotriose [inside] (rxn18529; gapfilling)
H2O [inside] + ATP [inside] + 3,6-anhydro-alpha-L-galactopyranosyl-(1->3)-D-galactose [outside] => ADP [inside] + Phosphate [inside] + H+ [inside] + 3,6-anhydro-alpha-L-galactopyranosyl-(1->3)-D-galactose [inside] (rxn18530; gapfilling)
H2O [inside] + ATP [inside] + neoagarotetraose [outside] => ADP [inside] + Phosphate [inside] + H+ [inside] + neoagarotetraose [inside] (rxn18531; gapfilling)
H2O [inside] + ATP [inside] + neoagarotriose [outside] => ADP [inside] + Phosphate [inside] + H+ [inside] + neoagarotriose [inside] (rxn18532; gapfilling)
H2O [inside] + ATP [inside] + neoagarohexaose [outside] => ADP [inside] + Phosphate [inside] + H+ [inside] + neoagarohexaose [inside] (rxn18533; gapfilling)
H2O [inside] + ATP [inside] + neoagaropentaose [outside] => ADP [inside] + Phosphate [inside] + H+ [inside] + neoagaropentaose [inside] (rxn18534; gapfilling)
H2O [inside] + ATP [inside] + agarohexaose [outside] => ADP [inside] + Phosphate [inside] + H+ [inside] + agarohexaose [inside] (rxn18535; gapfilling)
H2O [inside] + ATP [inside] + agaropentaose [outside] => ADP [inside] + Phosphate [inside] + H+ [inside] + agaropentaose [inside] (rxn18536; gapfilling)
H2O [inside] + ATP [inside] + LS6-G [outside] => ADP [inside] + Phosphate [inside] + H+ [inside] + LS6-G [inside] (rxn18537; gapfilling)
H2O [inside] + ATP [inside] + agaroheptaose [outside] => ADP [inside] + Phosphate [inside] + H+ [inside] + agaroheptaose [inside] (rxn18539; gapfilling)
H2O [inside] + ATP [inside] + neo-lambda-carratetraose [outside] => ADP [inside] + Phosphate [inside] + H+ [inside] + neo-lambda-carratetraose [inside] (rxn18540; gapfilling)
H2O [inside] + ATP [inside] + neo-lambda-carrahexaose [outside] => ADP [inside] + Phosphate [inside] + H+ [inside] + neo-lambda-carrahexaose [inside] (rxn18541; gapfilling)
H2O [inside] + ATP [inside] + neo-lambda-carrabiose [outside] => ADP [inside] + Phosphate [inside] + H+ [inside] + neo-lambda-carrabiose [inside] (rxn18542; gapfilling)
H2O [inside] + ATP [inside] + 2-acetamido-4-O-(2-amino-2-deoxy-beta-D-glucopyranosyl)-2-deoxy-D-glucose [outside] => ADP [inside] + Phosphate [inside] + H+ [inside] + 2-acetamido-4-O-(2-amino-2-deoxy-beta-D-glucopyranosyl)-2-deoxy-D-glucose [inside] (rxn18543; gapfilling)
H2O [inside] + ATP [inside] + 2-amino-4-O-(2-amino-2-deoxy-beta-D-glucopyranosyl)-2-deoxy-beta-D-glucopyranose [outside] => ADP [inside] + Phosphate [inside] + H+ [inside] + 2-amino-4-O-(2-amino-2-deoxy-beta-D-glucopyranosyl)-2-deoxy-beta-D-glucopyranose [inside] (rxn18544; gapfilling)
H2O [inside] + ATP [inside] + alpha-D-glucopyranosyl-(1->4)-[alpha-D-glucopyranosyl-(1->6)]-D-glucose [outside] => ADP [inside] + Phosphate [inside] + H+ [inside] + alpha-D-glucopyranosyl-(1->4)-[alpha-D-glucopyranosyl-(1->6)]-D-glucose [inside] (rxn18545; gapfilling)
H2O [inside] + ATP [inside] + beta-D-glucosaminyl-(1->4)-beta-D-glucosamine-6-phosphate [outside] => ADP [inside] + Phosphate [inside] + H+ [inside] + beta-D-glucosaminyl-(1->4)-beta-D-glucosamine-6-phosphate [inside] (rxn18546; gapfilling)
H2O [inside] + ATP [inside] + Gal-1->2-(GlcUA-1->2)-Man-1->3-Gal [outside] => ADP [inside] + Phosphate [inside] + H+ [inside] + Gal-1->2-(GlcUA-1->2)-Man-1->3-Gal [inside] (rxn18547; gapfilling)
H2O [inside] + ATP [inside] + mannobiose [outside] => ADP [inside] + Phosphate [inside] + H+ [inside] + mannobiose [inside] (rxn18548; gapfilling)
H2O [inside] + ATP [inside] + alpha-Maltose 1-phosphate [outside] => ADP [inside] + Phosphate [inside] + H+ [inside] + alpha-Maltose 1-phosphate [inside] (rxn18549; gapfilling)
H2O [inside] + ATP [inside] + 4-O-beta-D-Mannopyranosyl-D-glucopyranose [outside] => ADP [inside] + Phosphate [inside] + H+ [inside] + 4-O-beta-D-Mannopyranosyl-D-glucopyranose [inside] (rxn18550; gapfilling)
H2O [inside] + ATP [inside] + 3-O-alpha-D-glucopyranosyl-L-rhamnopyranose [outside] => ADP [inside] + Phosphate [inside] + H+ [inside] + 3-O-alpha-D-glucopyranosyl-L-rhamnopyranose [inside] (rxn18551; gapfilling)
H2O [inside] + ATP [inside] + D-Glucosyl-D-mannose [outside] => ADP [inside] + Phosphate [inside] + H+ [inside] + D-Glucosyl-D-mannose [inside] (rxn18553; gapfilling)
H2O [inside] + ATP [inside] + Lactulose [outside] => ADP [inside] + Phosphate [inside] + H+ [inside] + Lactulose [inside] (rxn18554; gapfilling)
H2O [inside] + ATP [inside] + Gentiobiose [outside] => ADP [inside] + Phosphate [inside] + H+ [inside] + Gentiobiose [inside] (rxn18555; gapfilling)
H2O [inside] + ATP [inside] + 3-O-b-D-galactopyranosyl-D-arabinose [outside] => ADP [inside] + Phosphate [inside] + H+ [inside] + 3-O-b-D-galactopyranosyl-D-arabinose [inside] (rxn18556; gapfilling)
H2O [inside] + ATP [inside] + 6-O-alpha-D-galactopyranosyl-D-gluconic acid [outside] => ADP [inside] + Phosphate [inside] + H+ [inside] + 6-O-alpha-D-galactopyranosyl-D-gluconic acid [inside] (rxn18557; gapfilling)
H2O [inside] + ATP [inside] + Sucralose [outside] => ADP [inside] + Phosphate [inside] + H+ [inside] + Sucralose [inside] (rxn18558; gapfilling)
H2O [inside] + ATP [inside] + 1-O-beta-D-glucopyranosyl-D-mannitol [outside] => ADP [inside] + Phosphate [inside] + H+ [inside] + 1-O-beta-D-glucopyranosyl-D-mannitol [inside] (rxn18559; gapfilling)
H2O [inside] + ATP [inside] + Mannobiose [outside] => ADP [inside] + Phosphate [inside] + H+ [inside] + Mannobiose [inside] (rxn18560; gapfilling)
H2O [inside] + ATP [inside] + O-alpha-D-galactopyranosyl-(1->6)-O-alpha-D-galactopyranosyl-(1->2)-4-O-methyl-chiro-inositol [outside] => ADP [inside] + Phosphate [inside] + H+ [inside] + O-alpha-D-galactopyranosyl-(1->6)-O-alpha-D-galactopyranosyl-(1->2)-4-O-methyl-chiro-inositol [inside] (rxn18561; gapfilling)
H2O [inside] + ATP [inside] + Manninotriose [outside] => ADP [inside] + Phosphate [inside] + H+ [inside] + Manninotriose [inside] (rxn18564; gapfilling)
H2O [inside] + ATP [inside] + O-alpha-D-galactopyranosyl-(1->6)-O-alpha-D-galactopyranosyl-(1->2)-1D-chiro-inositol [outside] => ADP [inside] + Phosphate [inside] + H+ [inside] + O-alpha-D-galactopyranosyl-(1->6)-O-alpha-D-galactopyranosyl-(1->2)-1D-chiro-inositol [inside] (rxn18565; gapfilling)
H2O [inside] + ATP [inside] + fagopyritol B3 [outside] => ADP [inside] + Phosphate [inside] + H+ [inside] + fagopyritol B3 [inside] (rxn18566; gapfilling)
H2O [inside] + ATP [inside] + O-alpha-D-galactopyranosyl-(1->6)-O-alpha-D-galactopyranosyl-(1->3)-1D-chiro-inositol [outside] => ADP [inside] + Phosphate [inside] + H+ [inside] + O-alpha-D-galactopyranosyl-(1->6)-O-alpha-D-galactopyranosyl-(1->3)-1D-chiro-inositol [inside] (rxn18567; gapfilling)
H2O [inside] + ATP [inside] + O-alpha-D-galactopyranosyl-(1->6)-O-alpha-D-galactopyranosyl-(1->6)-O-alpha-D-galactopyranosyl-(1->3)-1D-chiro-inositol [outside] => ADP [inside] + Phosphate [inside] + H+ [inside] + O-alpha-D-galactopyranosyl-(1->6)-O-alpha-D-galactopyranosyl-(1->6)-O-alpha-D-galactopyranosyl-(1->3)-1D-chiro-inositol [inside] (rxn18568; gapfilling)
H2O [inside] + ATP [inside] + agarotetraose [outside] => ADP [inside] + Phosphate [inside] + H+ [inside] + agarotetraose [inside] (rxn18569; gapfilling)
H2O [inside] + ATP [inside] + beta-D-apiofuranosyl-(1->6)-D-glucose [outside] => ADP [inside] + Phosphate [inside] + H+ [inside] + beta-D-apiofuranosyl-(1->6)-D-glucose [inside] (rxn18570; gapfilling)
H2O [inside] + ATP [inside] + alpha-D-Galp2,6S2-(1->3)-beta-D-Galp2S-(1->4)-alpha-D-Galp2,6S2-(1->3)-D-Galp2S [outside] => ADP [inside] + Phosphate [inside] + H+ [inside] + alpha-D-Galp2,6S2-(1->3)-beta-D-Galp2S-(1->4)-alpha-D-Galp2,6S2-(1->3)-D-Galp2S [inside] (rxn18571; gapfilling)
H2O [inside] + ATP [inside] + tetraacyldisaccharide-4-phosphate [outside] => ADP [inside] + Phosphate [inside] + H+ [inside] + tetraacyldisaccharide-4-phosphate [inside] (rxn18572; gapfilling)
H2O [inside] + ATP [inside] + Maltose [outside] => ADP [inside] + Phosphate [inside] + H+ [inside] + Maltose [inside] (rxn18573; gapfilling)
H2O [inside] + ATP [inside] + Melibiose [outside] => ADP [inside] + Phosphate [inside] + H+ [inside] + Melibiose [inside] (rxn18574; gapfilling)
H2O [inside] + ATP [inside] + Sucrose [outside] => ADP [inside] + Phosphate [inside] + H+ [inside] + Sucrose [inside] (rxn18575; gapfilling)
H2O [inside] + ATP [inside] + Polar-amino-acids [outside] <=> ADP [inside] + Phosphate [inside] + H+ [inside] + Polar-amino-acids [inside] (rxn18576; gapfilling)
H2O [inside] + ATP [inside] + L-hydroxyarginine [outside] => ADP [inside] + Phosphate [inside] + H+ [inside] + L-hydroxyarginine [inside] (rxn18577; gapfilling)
H2O [inside] + ATP [inside] + D-Asparagine [outside] => ADP [inside] + Phosphate [inside] + H+ [inside] + D-Asparagine [inside] (rxn18578; gapfilling)
H2O [inside] + ATP [inside] + L-Tyrosine [outside] => ADP [inside] + Phosphate [inside] + H+ [inside] + L-Tyrosine [inside] (rxn18579; gapfilling)
H2O [inside] + ATP [inside] + Non-polar-amino-acids [outside] <=> ADP [inside] + Phosphate [inside] + H+ [inside] + Non-polar-amino-acids [inside] (rxn18580; gapfilling)
H2O [inside] + ATP [inside] + D-Valine [outside] => ADP [inside] + Phosphate [inside] + H+ [inside] + D-Valine [inside] (rxn18581; gapfilling)
H2O [inside] + ATP [inside] + 4-fluoro-L-tryptophan [outside] => ADP [inside] + Phosphate [inside] + H+ [inside] + 4-fluoro-L-tryptophan [inside] (rxn18582; gapfilling)
H2O [inside] + ATP [inside] + Selenocysteine [outside] => ADP [inside] + Phosphate [inside] + H+ [inside] + Selenocysteine [inside] (rxn18583; gapfilling)
H2O [inside] + ATP [inside] + L-Phenylalanine [outside] => ADP [inside] + Phosphate [inside] + L-Phenylalanine [inside] + H+ [inside] (rxn18584; gapfilling)
H2O [inside] + ATP [inside] + L-Tryptophan [outside] => ADP [inside] + Phosphate [inside] + L-Tryptophan [inside] + H+ [inside] (rxn18585; gapfilling)
H2O [inside] + ATP [inside] + OLIGOPEPTIDES [outside] <=> ADP [inside] + Phosphate [inside] + H+ [inside] + OLIGOPEPTIDES [inside] (rxn18586; gapfilling)
H2O [inside] + ATP [inside] + D-alpha-glutamine, N2-(N-(N-acetylmuramoyl)-L-alanyl)- [outside] => ADP [inside] + Phosphate [inside] + H+ [inside] + D-alpha-glutamine, N2-(N-(N-acetylmuramoyl)-L-alanyl)- [inside] (rxn18587; gapfilling)
H2O [inside] + ATP [inside] + Gramicidin S [outside] => ADP [inside] + Phosphate [inside] + H+ [inside] + Gramicidin S [inside] (rxn18589; gapfilling)
H2O [inside] + ATP [inside] + Nodularin [outside] => ADP [inside] + Phosphate [inside] + H+ [inside] + Nodularin [inside] (rxn18590; gapfilling)
H2O [inside] + ATP [inside] + Anabaenopeptilide 90B [outside] => ADP [inside] + Phosphate [inside] + H+ [inside] + Anabaenopeptilide 90B [inside] (rxn18591; gapfilling)
H2O [inside] + ATP [inside] + Anabaenopeptilide 90A [outside] => ADP [inside] + Phosphate [inside] + H+ [inside] + Anabaenopeptilide 90A [inside] (rxn18592; gapfilling)
H2O [inside] + ATP [inside] + Nostopeptolide A2 [outside] => ADP [inside] + Phosphate [inside] + H+ [inside] + Nostopeptolide A2 [inside] (rxn18593; gapfilling)
H2O [inside] + ATP [inside] + Nostopeptolide A1 [outside] => ADP [inside] + Phosphate [inside] + H+ [inside] + Nostopeptolide A1 [inside] (rxn18594; gapfilling)
H2O [inside] + ATP [inside] + Nostocyclopeptide A1 [outside] => ADP [inside] + Phosphate [inside] + H+ [inside] + Nostocyclopeptide A1 [inside] (rxn18595; gapfilling)
H2O [inside] + ATP [inside] + Nostocyclopeptide A2 [outside] => ADP [inside] + Phosphate [inside] + H+ [inside] + Nostocyclopeptide A2 [inside] (rxn18596; gapfilling)
H2O [inside] + ATP [inside] + Nostocyclopeptide A3 [outside] => ADP [inside] + Phosphate [inside] + H+ [inside] + Nostocyclopeptide A3 [inside] (rxn18597; gapfilling)
H2O [inside] + ATP [inside] + Barbamide [outside] => ADP [inside] + Phosphate [inside] + H+ [inside] + Barbamide [inside] (rxn18598; gapfilling)
H2O [inside] + ATP [inside] + Curacin A [outside] => ADP [inside] + Phosphate [inside] + H+ [inside] + Curacin A [inside] (rxn18599; gapfilling)
H2O [inside] + ATP [inside] + curacin B [outside] => ADP [inside] + Phosphate [inside] + H+ [inside] + curacin B [inside] (rxn18600; gapfilling)
H2O [inside] + ATP [inside] + aeruginosin 98-b [outside] => ADP [inside] + Phosphate [inside] + H+ [inside] + aeruginosin 98-b [inside] (rxn18601; gapfilling)
H2O [inside] + ATP [inside] + aeruginosin A [outside] => ADP [inside] + Phosphate [inside] + H+ [inside] + aeruginosin A [inside] (rxn18602; gapfilling)
H2O [inside] + ATP [inside] + microginin 690 [outside] => ADP [inside] + Phosphate [inside] + H+ [inside] + microginin 690 [inside] (rxn18603; gapfilling)
H2O [inside] + ATP [inside] + Aeruginopeptin 95B [outside] => ADP [inside] + Phosphate [inside] + H+ [inside] + Aeruginopeptin 95B [inside] (rxn18604; gapfilling)
H2O [inside] + ATP [inside] + Aeruginopeptin 95A [outside] => ADP [inside] + Phosphate [inside] + H+ [inside] + Aeruginopeptin 95A [inside] (rxn18605; gapfilling)
H2O [inside] + ATP [inside] + Aeruginopeptin 228B [outside] => ADP [inside] + Phosphate [inside] + H+ [inside] + Aeruginopeptin 228B [inside] (rxn18606; gapfilling)
H2O [inside] + ATP [inside] + Aeruginopeptin 228A [outside] => ADP [inside] + Phosphate [inside] + H+ [inside] + Aeruginopeptin 228A [inside] (rxn18607; gapfilling)
H2O [inside] + ATP [inside] + Aeruginopeptin 917S-B [outside] => ADP [inside] + Phosphate [inside] + H+ [inside] + Aeruginopeptin 917S-B [inside] (rxn18608; gapfilling)
H2O [inside] + ATP [inside] + Aeruginopeptin 917S-C [outside] => ADP [inside] + Phosphate [inside] + H+ [inside] + Aeruginopeptin 917S-C [inside] (rxn18609; gapfilling)
H2O [inside] + ATP [inside] + Microcystilide A [outside] => ADP [inside] + Phosphate [inside] + H+ [inside] + Microcystilide A [inside] (rxn18610; gapfilling)
H2O [inside] + ATP [inside] + motuporin [outside] => ADP [inside] + Phosphate [inside] + H+ [inside] + motuporin [inside] (rxn18611; gapfilling)
H2O [inside] + ATP [inside] + bistratamide A [outside] => ADP [inside] + Phosphate [inside] + H+ [inside] + bistratamide A [inside] (rxn18612; gapfilling)
H2O [inside] + ATP [inside] + bistratamide B [outside] => ADP [inside] + Phosphate [inside] + H+ [inside] + bistratamide B [inside] (rxn18613; gapfilling)
H2O [inside] + ATP [inside] + bistratamide E [outside] => ADP [inside] + Phosphate [inside] + H+ [inside] + bistratamide E [inside] (rxn18614; gapfilling)
H2O [inside] + ATP [inside] + dendroamide A [outside] => ADP [inside] + Phosphate [inside] + H+ [inside] + dendroamide A [inside] (rxn18615; gapfilling)
H2O [inside] + ATP [inside] + obyanamide [outside] => ADP [inside] + Phosphate [inside] + H+ [inside] + obyanamide [inside] (rxn18616; gapfilling)
H2O [inside] + ATP [inside] + nostocyclamide [outside] => ADP [inside] + Phosphate [inside] + H+ [inside] + nostocyclamide [inside] (rxn18617; gapfilling)
H2O [inside] + ATP [inside] + nostocyclamide M [outside] => ADP [inside] + Phosphate [inside] + H+ [inside] + nostocyclamide M [inside] (rxn18618; gapfilling)
H2O [inside] + ATP [inside] + raocyclamide A [outside] => ADP [inside] + Phosphate [inside] + H+ [inside] + raocyclamide A [inside] (rxn18619; gapfilling)
H2O [inside] + ATP [inside] + raocyclamide B [outside] => ADP [inside] + Phosphate [inside] + H+ [inside] + raocyclamide B [inside] (rxn18620; gapfilling)
H2O [inside] + ATP [inside] + tenuecyclamide A [outside] => ADP [inside] + Phosphate [inside] + H+ [inside] + tenuecyclamide A [inside] (rxn18621; gapfilling)
H2O [inside] + ATP [inside] + tenuecyclamide C [outside] => ADP [inside] + Phosphate [inside] + H+ [inside] + tenuecyclamide C [inside] (rxn18622; gapfilling)
H2O [inside] + ATP [inside] + ulongamide F [outside] => ADP [inside] + Phosphate [inside] + H+ [inside] + ulongamide F [inside] (rxn18623; gapfilling)
H2O [inside] + ATP [inside] + Westiellamide [outside] => ADP [inside] + Phosphate [inside] + H+ [inside] + Westiellamide [inside] (rxn18624; gapfilling)
H2O [inside] + ATP [inside] + symplostatin 1 [outside] => ADP [inside] + Phosphate [inside] + H+ [inside] + symplostatin 1 [inside] (rxn18625; gapfilling)
H2O [inside] + ATP [inside] + scyptolin A [outside] => ADP [inside] + Phosphate [inside] + H+ [inside] + scyptolin A [inside] (rxn18626; gapfilling)
H2O [inside] + ATP [inside] + schizopeptin 791 [outside] => ADP [inside] + Phosphate [inside] + H+ [inside] + schizopeptin 791 [inside] (rxn18627; gapfilling)
H2O [inside] + ATP [inside] + Gramicidin A [outside] => ADP [inside] + Phosphate [inside] + H+ [inside] + Gramicidin A [inside] (rxn18628; gapfilling)